Candidate Homo sapiens genes, from OCR of the figure and alias matching: PRKAG2, RFTN1, PRKAG1, PRKAA2, PRKAA1, PRKAB1, PRKAB2, PPARA, MTOR, NFATC3, AKT1, FOXO1, PSMB1, ACO2, PSMB7, PSMA3, PSMB2, PSMB9, MDH2, PSMB5, PSMA5, PSMA1, PSMB6, OGDH
Candidate Mus musculus genes, from OCR of the figure and alias matching: Prkag2, Rftn1, Prkag1, Prkaa2, Prkaa1, Prkab1, Prkab2, Ppara, Mtor, Nfatc3, Akt1, Foxo1, Psmb1, Aco2, Psmb7, Psma3, Psmb2, Fh1, Psmb9, Mdh2, Psmb5, Psma5, Psma1, Psmb6, Ogdh

Caption: The chemical-protein and protein-protein interaction network of cordycepin and unique proteins from DM+COR and shared protein from N+COR and DM+COR in livers on the hepatic metabolism pathway, analyzed by STITCH v 5.0.
Paper: Metabolic impacts of cordycepin on hepatic proteomic expression in streptozotocin-induced type 1 diabetic mice. Kongphop Parunyakul, et al. PLoS One. 2021;16(8):e0256140. PMC8363009, F6
Pathway figure: Chemical-protein and protein-protein interaction network of cordycepin and unique proteins from DM+COR and shared protein from N+COR and DM+COR in livers on the hepatic metabolism pathway, analyzed by STITCH v 5.0
